A human gene variant entry

Variations
- mutations; OmimVar: 191044

Networks
- Cytoskeleton in muscle cells (nt06539)

Diseases
- Dilated cardiomyopathy (H00294)
- Restrictive cardiomyopathy (H01219)

Name of this variant: TNNI3 mutation
KEGG variant 7137v1, Homo sapiens
Type: Loss of function
Gene: TNNI3  troponin I, cardiac muscle

References
- Carballo S et al. Identification and functional characterization of cardiac troponin I as a novel disease gene in autosomal dominant dilated cardiomyopathy. Circ Res 105:375-82 (2009) PMID:19590045
